One subsystem of OptFlux repository model iTO977, a genome-scale metabolic model of Saccharomyces cerevisiae S288C: 2 reactions and 3 genes.

1. oxoglutarate dehydrogenase (lipoamide)
   lipoamide_C8H15NOS2 + 2-oxoglutarate_C5H6O5 <-> CO2_CO2 + S-Succinyldihydrolipoamide_C12H21NO4S2  (mitochondrion)
   Genes: (KGD2 and LPD1) and KGD1

2. oxoglutarate dehydrogenase (dihydrolipoamide S-succinyltransferase)
   S-Succinyldihydrolipoamide_C12H21NO4S2 + coenzyme A_C21H36N7O16P3S <-> succinyl-CoA_C25H40N7O19P3S + dihydrolipoamide_C8H17NOS2  (mitochondrion)
   Genes: (KGD2 and LPD1) and KGD1

Subsystem: Citric Acid Cycle